# Protein PhnO (phnO, b4093, UniProt P16691)

Organism: Escherichia coli K-12 MG1655
EC: 2.3.1.280, 2.3.1.-
General function: organic phosphonate transport
Specific function: Belongs to an operon involved in alkylphosphonate uptake and C-P lyase. Exact function not known.

## Gene Ontology
Function: aminophosphonate metabolic process; N-acetyltransferase activity; N-terminal peptidyl-alanine acetylation; organic phosphonate transport; peptide alpha-N-acetyltransferase activity; protein acetyltransferase complex